Ortholog: thiol protease
KEGG ortholog K08586
Symbol: tpr
EC: 3.4.22.-

## Functional classification
* KEGG Orthology (KO) > Brite Hierarchies > Protein families: metabolism > Peptidases and inhibitors
* Peptidases and inhibitors > Cysteine peptidases > Family C2: calpain family

## References
* Bourgeau G et al. Cloning, expression, and sequencing of a protease gene (tpr) from Porphyromonas gingivalis W83 in Escherichia coli. Infect Immun 60:3186-92 (1992) PMID:1322368
